Pathway figure: Small Molecule Agents Targeting PD-1 Checkpoint Pathway for Cancer Immunotherapy: Mechanisms of Action and Other Considerations for Their Advanced Development
Paper: Small Molecule Agents Targeting PD-1 Checkpoint Pathway for Cancer Immunotherapy: Mechanisms of Action and Other Considerations for Their Advanced Development. Pottayil G. Sasikumar, et al. Front Immunol. 2022;13:752065. PMC9108255, F2

Caption: Representative structures of first-generation biphenyl derivatives and C2 symmetric compounds targeting PD-L1.
